A compound

## Properties
Formula: C20H40O7P2
Exact mass: 454.2249
Mol weight: 454.47

## Reactions
Dihydrogeranylgeranyl diphosphate + NADPH + H+ <=> this compound + NADP+ (R08755, EC 1.3.1.-)
this compound + NADPH + H+ <=> Phytyl diphosphate + NADP+ (R08756, EC 1.3.1.-)

The compound described above: Tetrahydrogeranylgeranyl diphosphate
KEGG compound C17440

## Cross-references
PubChem: 96023790
